# S1PR1
Organism: Homo sapiens
Protein name: Sphingosine 1-phosphate receptor 1

Ligands in cell-cell communication lists:
- SPP1 (Osteopontin): listed by Cellinker (via LIANA), EMBRACE (via LIANA), LIANA consensus, LRdb, NicheNet v2, OmniPath ligrecextra, Ramilowski 2015, iTALK; literature supported; PMID 9488656
- GNAI2 (Guanine nucleotide-binding protein G(i) subunit alpha-2): listed by CellTalkDB, EMBRACE (via LIANA), LIANA consensus, LRdb, OmniPath ligrecextra, Ramilowski 2015, iTALK; putative; PMID 32196115
- PDGFB (Platelet-derived growth factor subunit B): listed by CellTalkDB, EMBRACE (via LIANA), LIANA consensus, LRdb, OmniPath ligrecextra, Ramilowski 2015, iTALK; putative; growth factor; PMID 32196115
- SI (Sucrase-isomaltase, intestinal): listed by EMBRACE (via LIANA), NicheNet v2
- Sphingosine 1-phosphate: listed by MEBOCOST, MetaLinksDB; metabolite receptor; metabolite activation; metabolite binding; score 998; PMID 24977489, 25197261
- ACER1 (Alkaline ceramidase 1): listed by Pavlicev 2017
- ACER2 (Alkaline ceramidase 2): listed by Pavlicev 2017
- ACER3 (Alkaline ceramidase 3): listed by Pavlicev 2017
- AGT (Angiotensinogen): listed by NicheNet v1; predicted
- APLN (Apelin): listed by NicheNet v1; predicted
- ASAH1 (Acid ceramidase): listed by Pavlicev 2017
- ASAH2 (Neutral ceramidase): listed by Pavlicev 2017
- ASAH2B (Putative inactive neutral ceramidase B): listed by Pavlicev 2017
- C5 (Complement C5): listed by NicheNet v1; predicted
- CCL19 (C-C motif chemokine 19): listed by NicheNet v1; predicted
- CCL20 (C-C motif chemokine 20): listed by NicheNet v1; predicted
- CCL21 (C-C motif chemokine 21): listed by NicheNet v1; predicted
- CCL25 (C-C motif chemokine 25): listed by NicheNet v1; predicted
- CCL27 (C-C motif chemokine 27): listed by NicheNet v1; predicted
- CCL28 (C-C motif chemokine 28): listed by NicheNet v1; predicted
- CCL5 (C-C motif chemokine 5): listed by NicheNet v1; predicted
- CORT (Cortistatin): listed by NicheNet v1; predicted
- CXCL10 (C-X-C motif chemokine 10): listed by NicheNet v1; predicted
- CXCL11 (C-X-C motif chemokine 11): listed by NicheNet v1; predicted
- CXCL12 (Stromal cell-derived factor 1): listed by NicheNet v1; predicted
- CXCL13 (C-X-C motif chemokine 13): listed by NicheNet v1; predicted
- CXCL16 (C-X-C motif chemokine 16): listed by NicheNet v1; predicted
- CXCL2 (C-X-C motif chemokine 2): listed by NicheNet v1; predicted
- CXCL3 (C-X-C motif chemokine 3): listed by NicheNet v1; predicted
- CXCL5 (C-X-C motif chemokine 5): listed by NicheNet v1; predicted
- CXCL6 (C-X-C motif chemokine 6): listed by NicheNet v1; predicted
- CXCL9 (C-X-C motif chemokine 9): listed by NicheNet v1; predicted
- ENPP2 (Autotaxin): listed by Pavlicev 2017
- GAL (Galanin peptides): listed by NicheNet v1; predicted
- Guanosine diphosphate: listed by MetaLinksDB; metabolite activation; score 900
- Guanosine triphosphate: listed by MetaLinksDB; metabolite activation; score 900
- INSL5 (Insulin-like peptide INSL5): listed by NicheNet v1; predicted
- NPY (Pro-neuropeptide Y): listed by NicheNet v1; predicted
- PDYN (Proenkephalin-B): listed by NicheNet v1; predicted
- PENK (Proenkephalin-A): listed by NicheNet v1; predicted
- PF4 (Platelet factor 4): listed by NicheNet v1; predicted
- PMCH (Pro-MCH): listed by NicheNet v1; predicted
- PNOC (Prepronociceptin): listed by NicheNet v1; predicted
- POMC (Pro-opiomelanocortin): listed by NicheNet v1; predicted
- PPBP (Platelet basic protein): listed by NicheNet v1; predicted
- PPY (Pancreatic polypeptide prohormone): listed by NicheNet v1; predicted
- PYY (Peptide YY): listed by NicheNet v1; predicted
- RLN3 (Relaxin-3): listed by NicheNet v1; predicted
- SAA1 (Serum amyloid A-1 protein): listed by NicheNet v1; predicted
- SST (Somatostatin): listed by NicheNet v1; predicted
- Sphinganine 1-phosphate: listed by MetaLinksDB; metabolite activation; score 848
- ZDHHC5 (Palmitoyltransferase ZDHHC5): listed by NicheNet v2